MNXR155519: Diacylglycerol acylhydrolase (18:2(9Z,12Z)/16:0)

Reaction: hexadecanoate (MNXM108) + 1-acylglycerol (18:2(9Z,12Z)) (MNXM1093335) = 1,2-Diacyl-sn-glycerol(18:2(9Z,12Z)/16:0) (MNXM1091552) + H2O (WATER)
Not balanced or not checked.

The same reaction in each source database:
- BiGG DAGAH_LNA_PALM_c (Diacylglycerol acylhydrolase (18:2(9Z,12Z)/16:0)): H+ + Hexadecanoate (n-C16:0) + 1-acylglycerol (18:2(9Z,12Z)) = H2O H2O + 1,2-Diacyl-sn-glycerol(18:2(9Z,12Z)/16:0)
